Succinylglutamate desuccinylase (astE, b1744, UniProt P76215)

Organism: Escherichia coli K-12 MG1655
EC: 3.5.1.96
Location: Cytoplasmic
General function: Involved in hydrolase activity, acting on ester bonds
Specific function: Transforms N(2)-succinylglutamate into succinate and glutamate

Pathways:
Arginine and proline metabolism (ec00330)

Reactions:
N2-succinylglutamate + Water => L-Glutamic acid + Succinic acid + L-Glutamate
N2-succinylglutamate + Water => Succinic acid + L-Glutamate

Metabolites:
N2-succinylglutamate; L-Glutamate; N-Succinyl-L-glutamate; Succinic acid; Water

Gene Ontology:
Function: binding; catalytic activity; cation binding; hydrolase activity; hydrolase activity, acting on ester bonds; ion binding; metal ion binding; transition metal ion binding; zinc ion binding
Process: arginine catabolic process; arginine catabolic process to glutamate; arginine metabolic process; cellular amino acid and derivative metabolic process; cellular amino acid metabolic process; cellular metabolic process; glutamine family amino acid metabolic process; metabolic process

References:
PMID 9278503, PMID 9068658, PMID 16738553, PMID 12003934, PMID 10493853, PMID 9696779